Organism: Rhizobium johnstonii (strain DSM 114642 / LMG 32736 / 3841) (Rhizobium leguminosarum bv. viciae)

Member: Anhydro-N-acetylmuramic acid kinase, gene anmK (RL2587), UniProt Q1MG48, EC 2.7.1.170
  1,6-anhydro-N-acetyl-beta-muramate + ATP + H2O = N-acetyl-D-muramate 6-phosphate + ADP + H(+) [RHEA:24952]
  Evidence for the pathway: by sequence model

Pathway: 1,6-anhydro-N-acetylmuramate degradation (amino-sugar metabolism) in Rhizobium johnstonii (strain DSM 114642 / LMG 32736 / 3841) (Rhizobium leguminosarum bv. viciae).
